(S)-N-methylcanadine,[reduced NADPH---hemoprotein reductase]:oxygen oxidoreductase (1-hydroxylating)
KEGG reaction R11687

[Equation]
(S)-cis-N-Methylcanadine + [Reduced NADPH---hemoprotein reductase] + Oxygen <=> (S)-1-Hydroxy-cis-N-methylcanadine + [Oxidized NADPH---hemoprotein reductase] + H2O

[Compounds]
- H2O (C00001, H2O)
- Oxygen (C00007, O2)
- (S)-cis-N-Methylcanadine (C02915, C21H24NO4)
- [Reduced NADPH---hemoprotein reductase] (C03024)
- [Oxidized NADPH---hemoprotein reductase] (C03161)
- (S)-1-Hydroxy-cis-N-methylcanadine (C21586, C21H24NO5)

[Substrate-product pairs]
- (S)-cis-N-Methylcanadine / (S)-1-Hydroxy-cis-N-methylcanadine (RC00236)

[Pathways]
- Isoquinoline alkaloid biosynthesis (map00950)
- Metabolic pathways (map01100)
- Biosynthesis of secondary metabolites (map01110)

[Modules]
- Noscapine biosynthesis, (S)-reticuline => noscapine (M00946)

[Enzymes]
- (S)-N-methylcanadine 1-hydroxylase (EC 1.14.14.166)

[Orthologs]
- (S)-N-methylcanadine 1-hydroxylase (CYP82Y1, K20621)

[Comment]
- N-methylcanadine 1-hydroxylase
